Category: AB hydrolase superfamily, AB hydrolase 4
Organism: Homo sapiens
Source: UniProt family, family

Members (4):
ABHD1, ABHD15, ABHD2, ABHD3